adra2c (ZFIN:ZDB-GENE-021010-3)
Organism: Danio rerio
Type: Gene Ontology causal activity model

Annotated activities:
- adra2c has alpha2-adrenergic receptor activity [sequence similarity: PMID 12949138]
- adra2c acts causally upstream of or within G protein-coupled receptor signaling pathway [sequence similarity: PMID 12949138]
Other statements:
- adra2c (located in plasma membrane) [sequence similarity: PMID 12949138]